EC 3.5.1.118: gamma-glutamyl hercynylcysteine S-oxide hydrolase

Class: Hydrolases (EC 3.-.-.-) > Acting on carbon-nitrogen bonds, other than peptide bonds (EC 3.5.-.-) > In linear amides (EC 3.5.1.-)
Reaction catalysed:
- gamma-L-glutamyl-hercynylcysteine S-oxide + H2O = S-(hercyn-2-yl)-L-cysteine S-oxide + L-glutamate
Rhea reactions: gamma-L-glutamyl-hercynylcysteine S-oxide + H2O = S-(hercyn-2-yl)-L-cysteine S-oxide + L-glutamate (RHEA:42684)
Comments:
- The enzyme is part of the biosynthesis pathway of ergothioneine in mycobacteria.
Pathways recorded on its proteins:
- Amino-acid biosynthesis; ergothioneine biosynthesis (3)

Swiss-Prot proteins (3 in 3 organisms):
- Mycobacterium tuberculosis (strain ATCC 25618 / H37Rv): egtC (O69670)
- Mycobacterium tuberculosis (strain CDC 1551 / Oshkosh): egtC (Q8VIV2)
- Mycolicibacterium smegmatis (strain ATCC 700084 / mc(2)155) (Mycobacterium smegmatis): egtC (A0R5M9)
